EC 1.1.1.B65: (R)-mandelate dehydrogenase [NAD(P)+] (BRENDA)
Synonyms: RMDH

Protein in Pseudomonas putida: isolated from soil around the schoolyard of Nanjing University of Science and Technology (Nanjing, China) [Wang 2015]
Natural substrates and products in Pseudomonas putida: (R)-mandelate + NAD+ <=> phenylglyoxylate + NADH + H+ [Wang 2015]
Substrates and products in Pseudomonas putida: (R)-mandelate + NADP+ <=> phenylglyoxylate + NADPH + H+ [Wang 2015]
Cofactors in Pseudomonas putida: NAD+ [Wang 2015]; NADH [Wang 2015]; NADP+ [Wang 2015]; NADPH [Wang 2015]
Metals and ions in Pseudomonas putida: K+ (activates 44% at 1 mM and 69% at 10 mM) [Wang 2015]; Mn2+ (21% activation at 1 mM, and 61% inhibition at 10 mM) [Wang 2015]; Na+ (activates 12% at 10 mM) [Wang 2015]
Activators (+) in Pseudomonas putida: DTT (enhancement of enzyme activity of 26% and 33% in the concentration of 10 mM and 50 mM) [Wang 2015]; Triton X-100 (0.25% of TritonX-100 has slight improvement on enzyme activity, whereas 0.75% of TritonX-100 slightly inhibits the enzyme activity) [Wang 2015]
Inhibitors (-) in Pseudomonas putida: Ca2+ (inhibits 4% aT 1 mM and 33% at 10 mM) [Wang 2015]; EDTA (inhibits the enzyme activity about 68% and 89% in the concentration of 10 mM and 50 mM,respectively) [Wang 2015]; Hg2+ (strong inhibition at 1 mM) [Wang 2015]; Li+ (inhibits 17% at 10 mM) [Wang 2015]; Mg2+ (inhibits 19% at 1 mM and 31% at 10 mM) [Wang 2015]; Mn2+ (21% activation at 1 mM, and 61% inhibition at 10 mM) [Wang 2015]; Ni2+ (inhibits 39% at 1 mM and 63% at 10 mM) [Wang 2015]; SDS (strongly inhibits the enzyme activity at 0.25-0.75%) [Wang 2015]; Triton X-100 (0.25% of TritonX-100 has slight improvement on enzyme activity, whereas 0.75% of TritonX-100 slightly inhibits the enzyme activity) [Wang 2015]; Zn2+ (strong inhibition at 10 mM) [Wang 2015]
KM in Pseudomonas putida: 0.015 mM for NADP+ (pH 8.5, 30°C) [Wang 2015]; 0.018 mM for NAD+ (pH 8.5, 30°C) [Wang 2015]; 0.02 mM for (R)-mandelate (pH 8.5, 30°C) [Wang 2015]
kcat in Pseudomonas putida: 0.3 s-1 for NADP+ (pH 8.5, 30°C) [Wang 2015]; 0.9 s-1 for NAD+ (pH 8.5, 30°C) [Wang 2015]; 0.9 s-1 for (R)-mandelate (pH 8.5, 30°C) [Wang 2015]
Specific activity in Pseudomonas putida: 0.03 µmol/min/mg (crude enzyme extract, pH 8.5, 30°C) [Wang 2015]; 0.33 µmol/min/mg (purified native enzyme, pH 8.5, 30°C) [Wang 2015]
Subunits in Pseudomonas putida: x * 61000, SDS-PAGE [Wang 2015]
pH optimum in Pseudomonas putida: 8.5 [Wang 2015]
pH range in Pseudomonas putida: 5-10 (activity range, profile overview) [Wang 2015]
Temperature optimum in Pseudomonas putida: 30 °C [Wang 2015]
Temperature range in Pseudomonas putida: 20-55 °C (activity range, profile overview) [Wang 2015]
pH stability in Pseudomonas putida: 6-9 (purified enzyme, the stability drops significantly at pH 8.5 and pH 9.0, the enzyme loses 85% and 94% of the activity when incubated for 3.5 h at 30°C, and it loses 11% of activity at pH 6.0 after 3.5 h at 30°C. After 96 h at 4°C, 78% of enzyme activity is retained at pH 6.0, and 30% at pH 8.5) [Wang 2015]
Thermal stability in Pseudomonas putida: 30 °C (purified enzyme, pH 8.5, 31% activity remaining after 0.5 h, and 20% after 1 h) [Wang 2015]
Storage in Pseudomonas putida: 4°C, purified enzyme, 96 h, 78% of enzyme activity is retained at pH 6.0, and 30% at pH 8.5 [Wang 2015]
Purification in Pseudomonas putida: native enzyme 11fold by ammonium sulfate fractionation and hydrophobic interaction chromatography [Wang 2015]
Names used in Pseudomonas putida: RMDH [Wang 2015]

Protein in Pseudomonas putida NUST506: isolated from soil around the schoolyard of Nanjing University of Science and Technology (Nanjing, China) [Wang 2015]
Natural substrates and products in Pseudomonas putida NUST506: (R)-mandelate + NAD+ <=> phenylglyoxylate + NADH + H+ [Wang 2015]
Substrates and products in Pseudomonas putida NUST506: (R)-mandelate + NADP+ <=> phenylglyoxylate + NADPH + H+ [Wang 2015]

References:
[Wang 2015] Wang, J.; Feng, J.; Li, W.; Yang, C.; Chen, X.; Bao, B.; Yang, J.; Wang, P.; Li, D.; Shi, R. Characterization of a novel (R)-mandelate dehydrogenase from Pseudomonas putida NUST506 (2015), J. Mol. Catal. B, 120, 23-27 .